15-ketoprostaglandin E2
Rattus norvegicus, Comparative Toxicogenomics Database, MeSH C026346

Interactions in context:
- 15-ketoprostaglandin E2 inhibits the reaction [PTGR1 protein results in increased reduction of 10-nitro-oleic acid analog] (PMID 23878198)
- Dithionitrobenzoic Acid inhibits the reaction [PTGR1 protein results in increased reduction of 15-ketoprostaglandin E2] (PMID 23878198)
- Indomethacin inhibits the reaction [PTGR1 protein results in increased reduction of 15-ketoprostaglandin E2] (PMID 23878198)
- PTGR1 protein results in increased reduction of 15-ketoprostaglandin E2 (PMID 23878198)
